Swainston2016 - Reconstruction of human metabolic network (Recon 2.2) (BioModels MODEL1603150001): N-glycan degradation
Organism: Homo sapiens
16 reactions and 15 genes.

1. alpha-mannosidase (A_MANASE), EC 3.2.1.24
   2 H2O + (alpha-D-mannosyl)2-beta-D-mannosyl-N-acetylglucosamine → 2 D-mannose + beta-1,4-mannose-N-acetylglucosamine  (cytoplasm)
   Genes: MAN2C1 [HGNC:6827]

2. endo-beta-N-acetylglucosaminidase (ENGASE), EC 3.2.1.96
   H2O + de-Fuc form of PA6 (w/o peptide linkage) → aldehydo-N-acetyl-D-glucosamine + de-Fuc, reducing GlcNAc removed form of PA6 (w/o peptide linkage)  (cytoplasm)
   Genes: ENGASE [HGNC:24622]
   Evidence: PMID 12114544

3. sialidase (SIAASE), EC 3.2.1.18
   2 H2O + de-Fuc, reducing GlcNAc removed form of PA6 (w/o peptide linkage) → 2 N-acetylneuraminate + de-Fuc, reducing GlcNAc removed, de-Sia form of PA6 (w/o peptide linkage)  (cytoplasm)
   Genes: NEU4 [HGNC:21328] or NEU2 [HGNC:7759]
   Evidence: PMID 10191093

4. endo-beta-N-acetylglucosaminidase (ENGASE2), EC 3.2.1.96
   H2O + n2m2nmasn (w/o peptide linkage) → aldehydo-N-acetyl-D-glucosamine + reducing GlcNAc removed form of n2m2nmasn (w/o peptide)  (cytoplasm)
   Genes: ENGASE [HGNC:24622]
   Evidence: PMID 12114544

5. alpha-fucosidase, extracellular (FUCASEe), EC 3.2.1.51
   H2O + PA6 → L-fucose + de-Fuc form of PA6  (extracellular space)
   Genes: FUCA2 [HGNC:4008]

6. alpha-fucosidase, lysosomal (FUCASEly), EC 3.2.1.51
   H2O + PA6 → L-fucose + de-Fuc form of PA6  (lysosome)
   Genes: FUCA1 [HGNC:4006]

7. glycosylasparaginase, lysosomal (GASNASEly), EC 3.5.1.26
   H2O + de-Fuc form of PA6 → protein-linked asparagine residue (N-glycosylation site) + de-Fuc form of PA6 (w/o peptide linkage)  (lysosome)
   Genes: AGA [HGNC:318]

8. endo-beta-N-acetylglucosaminidase, lysosomal (ENGASEly), EC 3.2.1.96
   H2O + de-Fuc form of PA6 (w/o peptide linkage) → aldehydo-N-acetyl-D-glucosamine + de-Fuc, reducing GlcNAc removed form of PA6 (w/o peptide linkage)  (lysosome)

9. sialidase, lysosomal (SIAASEly), EC 3.2.1.18
   2 H2O + de-Fuc, reducing GlcNAc removed form of PA6 (w/o peptide linkage) → 2 N-acetylneuraminate + de-Fuc, reducing GlcNAc removed, de-Sia form of PA6 (w/o peptide linkage)  (lysosome)
   Genes: GALNS [HGNC:4122] and GLB1 [HGNC:4298] and NEU1 [HGNC:7758] and CTSA [HGNC:9251]
   Evidence: PMID 11550799, 1755850, 1794986, 1953646, 2111707, 3143362, 39554, 7213753, 7575473, 8985184, 9020182, 9054950

10. beta-galactosidase, lysosomal (GALASE1ly), EC 3.2.1.23
   2 H2O + de-Fuc, reducing GlcNAc removed, de-Sia form of PA6 (w/o peptide linkage) → de-Fuc, reducing GlcNAc removed, de-Sia, de-Gal form of PA6 (w/o peptide linkage) + 2 D-galactose  (lysosome)
   Genes: (GALNS [HGNC:4122] and GLB1 [HGNC:4298] and NEU1 [HGNC:7758] and CTSA [HGNC:9251]) or (GLB1 [HGNC:4298] and CTSA [HGNC:9251])
   Evidence: PMID 11550799, 1755850, 1794986, 1953646, 2111707, 3143362, 39554, 7213753, 7575473, 8985184, 9020182, 9054950

11. beta-N-acetylhexosaminidase, lysosomal (AHEXASEly), EC 3.2.1.52
   2 H2O + de-Fuc, reducing GlcNAc removed, de-Sia, de-Gal form of PA6 (w/o peptide linkage) → (alpha-D-mannosyl)2-beta-D-mannosyl-N-acetylglucosamine + 2 aldehydo-N-acetyl-D-glucosamine  (lysosome)
   Genes: (HEXA [HGNC:4878] and HEXB [HGNC:4879]) or HEXA [HGNC:4878] or HEXB [HGNC:4879]
   Evidence: PMID 10336991, 11707436, 12706724

12. alpha-mannosidase, lysosomal (A_MANASEly), EC 3.2.1.24
   2 H2O + (alpha-D-mannosyl)2-beta-D-mannosyl-N-acetylglucosamine → 2 D-mannose + beta-1,4-mannose-N-acetylglucosamine  (lysosome)
   Genes: MAN2B1 [HGNC:6826]
   Evidence: PMID 8910458

13. beta-mannosidase, lysosomal (B_MANNASEly), EC 3.2.1.25
   H2O + beta-1,4-mannose-N-acetylglucosamine → D-mannose + aldehydo-N-acetyl-D-glucosamine  (lysosome)
   Genes: MANBA [HGNC:6831]
   Evidence: PMID 9384606

14. glycosylasparaginase, lysosomal (GASNASE2ly), EC 3.5.1.26
   H2O + N-Acetyl-beta-D-glucosaminyl-1,2-alpha-D-mannosyl-1,3-(N-acetyl-beta-D-glucosaminyl-1,2-alpha-D-mannosyl-1,6)-(N-acetyl-beta-D-glucosaminyl-1,4)-beta-D-mannosyl-1,4-N-acetyl-beta-D-glucosaminyl-R → protein-linked asparagine residue (N-glycosylation site) + n2m2nmasn (w/o peptide linkage)  (lysosome)
   Genes: AGA [HGNC:318]

15. endo-beta-N-acetylglucosaminidase, lysosomal (ENGASE2ly), EC 3.2.1.96
   H2O + n2m2nmasn (w/o peptide linkage) → aldehydo-N-acetyl-D-glucosamine + reducing GlcNAc removed form of n2m2nmasn (w/o peptide)  (lysosome)

16. beta-N-acetylhexosaminidase, lysosomal (AHEXASE2ly), EC 3.2.1.52
   3 H2O + reducing GlcNAc removed form of n2m2nmasn (w/o peptide) → (alpha-D-mannosyl)2-beta-D-mannosyl-N-acetylglucosamine + 3 aldehydo-N-acetyl-D-glucosamine  (lysosome)
   Genes: (HEXA [HGNC:4878] and HEXB [HGNC:4879]) or HEXA [HGNC:4878] or HEXB [HGNC:4879]
   Evidence: PMID 10336991, 11707436, 12706724

Genes: MAN2C1, MAN2B1, HEXA, HEXB, MANBA, ENGASE, FUCA2, FUCA1, GALNS, GLB1, NEU1, CTSA, AGA, NEU4, NEU2